Metabolic abilities of Ferrovum-like FKB7 based on the expressed genes, which were predicted from its draft genome assembled from the metagenomic and metatranscriptomic data
Ecological roles of dominant and rare prokaryotes in acid mine drainage revealed by metagenomics and metatranscriptomics. Zheng-Shuang Hua, et al. ISME J. 2015 Jun;9(6):1280-1294. PMC4438317, Figure 4

Metabolic abilities of Ferrovum-like FKB7 based on the expressed genes, which were predicted from its draft genome assembled from the metagenomic and metatranscriptomic data. Those associated with carbon fixation, nitrogen metabolism, assimilatory sulfur reduction, amino-acid biosynthesis, energy metabolism, transporters, stress response and putative iron oxidation pathway are shown.

Possible Homo sapiens genes, matched automatically to the figure's text: TREH, STS, RHBDF2, WDTC1, HSPB6, FES, HSPD1, NONO
